# Aortic Aneurysm, Thoracic
Organism: Homo sapiens
Source: DisGeNet, disease

Members (54):
ACTA2, ACVRL1, ADAMTS10, B3GAT3, BGN, CBS, COL11A1, COL18A1, COL1A1, COL1A2, COL3A1, COL4A1, COL4A5, COL5A1, COL5A2, COL9A1, COL9A2, DBP, EFEMP2, ELN, EMILIN1, ENG, FBN1, FBN2, FOXE3, GATA5, HCN4, JAG1, LOX, MAT2A, MED12, MFAP5, MMP2, MMP9, MYH11, MYLK, NOTCH1, PKD1, PKD2, PLOD1, PLOD3, PRKG1, SKI, SLC2A10, SMAD2, SMAD3, SMAD4, SMAD6, TGFB2, TGFB3
TGFBR1, TGFBR2, UPF3B, VCAN